Caption: Ways of NAD+/SIRTs/PARPs interactions in the conditions of the cancer process development. A cancer cell exhibits genomic instability and inflammation, resulting in DNA damage accumulation and Warburg effect formation. The shift in the NAD+/NADH balance during the development of the Warburg effect impacts the functioning of other essential cellular structures. Sirtuins respond to elevated NAD+ levels by altering their activity, influencing PARP function. However, conflicting literature reports indicate that sirtuin overexpression and downregulation both occur in cancer cells, leaving uncertainty about their role in tumor growth. Additionally, PARPs are activated by DNA damage, leading to a decrease in NAD+ levels and potentially inducing energy stress and cell death, which is detrimental to cancer cells. Interestingly, SIRT1 can translocate between the nucleus and cytoplasm, with cytoplasmic localization in tumor cells increasing cell sensitivity to apoptosis [7,238,239]. This suggests that SIRT6 and SIRT7 may play a greater role in the early stages of cancer development when interacting with PARPs, and SIRT1 may move to the nucleus depending on the signaling pathways predominant in each tumor type. Consequently, reprogrammed signaling pathways aim to prevent the activation of apoptosis or necrosis by active PARP function.
Paper: The Role of NAD+, SIRTs Interactions in Stimulating and Counteracting Carcinogenesis. Ekaterina Podyacheva, et al. Int J Mol Sci. 2023 May;24(9). PMC10178434, F3
Pathway figure: Ways of NAD+/SIRTs/PARPs interactions in the conditions of the cancer process development
